Glycerol degradation via glycerol kinase pathway in Shewanella pealeana (strain ATCC 700345 / ANG-SQ1)

Class: Polyol metabolism

Sub-pathway: sn-glycerol 3-phosphate from glycerol
Step 1 of 1: Glycerol kinase, gene glpK (Spea_3822), UniProt A8H995, EC 2.7.1.30
  glycerol + ATP = sn-glycerol 3-phosphate + ADP + H(+) [RHEA:21644]
  Regulation: Inhibited by fructose 1,6-bisphosphate (FBP).
  Function: Key enzyme in the regulation of glycerol uptake and metabolism. Catalyzes the phosphorylation of glycerol to yield sn-glycerol 3-phosphate.
  Evidence for the pathway: by sequence model
